heme b biosynthesis I (aerobic)

Source: MetaCyc pathway diagram

Identifier: HEME-BIOSYNTHESIS-II

Processes:
1. Fe2+ + protoporphyrin IX => ferroheme b + 2 H+
   catalysed by: HemH; HemH [membrane] (inhibited by diacetyl [membrane], copper sulfate [membrane], N-ethylmaleimide [membrane], iodoacetamide [membrane], heme b [membrane], Hg2+ [membrane]); ferrochelatase; YfeX; EfeB
2. uroporphyrinogen-III + 4 H+ => coproporphyrinogen III + 4 CO2
   catalysed by: uroporphyrinogen decarboxylase; uroporphyrinogen decarboxylase [chloroplast stroma]; HemE (inhibited by Cu2+, phenylglyoxal, haematoporphyrin IX, coproporphyrin I, uroporphyrin III, N-ethylmaleimide, Hg2+, coproporphyrin III, porphobilinogen, iodoacetamide, uroporphyrin I); HemE; UPD
3. 2 H+ + coproporphyrinogen III + O2 => 2 H2O + protoporphyrinogen IX + 2 CO2
   catalysed by: HemF (needs or is activated by Mn2+) (inhibited by protoporphyrin IX); coproporphyrinogen-III oxidase; HemF; coproporphyrinogen III oxidase; HEMF1 [plastid]
4. protoporphyrinogen IX + 3 O2 => protoporphyrin IX + 3 hydrogen peroxide
   catalysed by: protoporphyrinogen IX oxidase isozyme II [mitochondrion] (inhibited by acifluorfen [mitochondrion]); HemJ; HemG; PPO (needs or is activated by FAD [mitochondrial inner membrane]) (inhibited by acifluorfen [mitochondrial inner membrane]); PPOX (inhibited by acifluorfen)
